# Miltiradiene
KEGG compound C20711

Properties:
Formula: C20H32
Exact mass: 272.2504
Mol weight: 272.47

Reactions:
Copalyl diphosphate <=> Miltiradiene + Diphosphate (R10585, EC 4.2.3.131)
Miltiradiene <=> Abieta-8,11,13-triene (R10727)

Pathways:
Diterpenoid biosynthesis (map00904)
Biosynthesis of secondary metabolites (map01110)

Cross-references:
PubChem: 254741180
PDB-CCD: J6C[PDBj]
